Organism: Saccharomyces cerevisiae S288C

Components:
- RSP5 (E3 ubiquitin-protein ligase RSP5, UniProt P39940)
- BUL1 (Ubiquitin ligase-binding protein BUL1, UniProt P48524)

EC: 2.3.2.26
Evidence: physical interaction evidence used in manual assertion (ECO:0000353); intact:EBI-7227680
References: PMID 25998383

Complex: RSP5-BUL1 ubiquitin ligase complex
Complex Portal accession: CPX-2921

Ubiquitin ligase complex. Polyubiquinates plasma membrane transporters and permeases, required for their endocytosis and subsequent degradation in the vacuole. BUL1 binds to the target protein, enabling ubiquitylation by RSP5. Phosphorylation of BUL1 results in binding to 14-3-3 proteins proteins, protecting the permeases from down-regulation. Appears to be redundant with the RSP5-BUL2 ubiquitin ligase complex (CPX-2923).

Gene Ontology: ubiquitin-ubiquitin ligase activity (GO:0034450); ubiquitin-dependent protein catabolic process via the multivesicular body sorting pathway (GO:0043162); positive regulation of ubiquitin-dependent endocytosis (GO:2000397); RSP5-BUL ubiquitin ligase complex (GO:1990306)